Reaction: Phosphatidylglycerol ditetradecanoyl (MNXM145672) + 1,2-ditetradecanoyl-sn-glycerol 3-phosphate (MNXM737416) = cardiolipin tetratetradecanoyl (MNXM148127) + H2O (WATER)
Not balanced or not checked.
Compounds:
- Phosphatidylglycerol ditetradecanoyl (MNXM145672; seedM:cpd15536)
- 1,2-ditetradecanoyl-sn-glycerol 3-phosphate (MNXM737416; seedM:cpd15522)
- cardiolipin tetratetradecanoyl (MNXM148127; seedM:cpd15426)
- H2O (WATER; mnx:WATER), H2O, charge 0, SMILES [H]O[H]

The same reaction in each source database:
- ModelSEED: H2O + cardiolipin tetratetradecanoyl = 1,2-ditetradecanoyl-sn-glycerol 3-phosphate + Phosphatidylglycerol ditetradecanoyl

Names: cardiolipin hydrolase (periplasm, n-C14:0); CLPNH140pp; cardiolipin hydrolase (n-C14:0)

Source identifiers: ModelSEED rxn08220
MetaNetX MNXR135745
